Reaction: 3 PMF [side 1] + H(+) [side 2] + ADP [side 2] + phosphate [side 2] = 3 PMF [side 2] + ATP [side 2] + H2O [side 2]
Mass and charge balanced. Transport between compartments.
Compounds:
- PMF (MNXM01; mnx:PMF), H, charge 1, SMILES [H+]
- H(+) (MNXM1; mnx:PROTON), H, charge 1, SMILES [H+]
- ADP (MNXM40333; chebi:456216), C10H12N5O10P2, charge -3, SMILES NC1=NC=NC2=C1N=CN2[C@@H]1O[C@H](COP(=O)([O-])OP(=O)([O-])[O-])[C@@H](O)[C@H]1O
- phosphate (MNXM9; chebi:43474), HO4P, charge -2, SMILES [H]OP(=O)([O-])[O-]
- ATP (MNXM3; chebi:30616), C10H12N5O13P3, charge -4, SMILES NC1=NC=NC2=C1N=CN2[C@@H]1O[C@H](COP(=O)([O-])OP(=O)([O-])OP(=O)([O-])[O-])[C@@H](O)[C@H]1O
- H2O (WATER; mnx:WATER), H2O, charge 0, SMILES [H]O[H]

The same reaction in each source database:
- BiGG: ATP C10H12N5O13P3 [Golgi] + H2O H2O [Golgi] + 2 H+ [Golgi] = 3 H+ [cytosol] + ADP C10H12N5O10P2 [Golgi] + Phosphate [Golgi]
- BiGG: ATP C10H12N5O13P3 [mitochondrion] + H2O H2O [mitochondrion] + 2 H+ [mitochondrion] = 3 H+ [cytosol] + ADP C10H12N5O10P2 [mitochondrion] + Phosphate [mitochondrion]
- BiGG: ATP C10H12N5O13P3 [cytosol] + 2 H+ [cytosol] + H2O H2O [cytosol] = ADP C10H12N5O10P2 [cytosol] + Phosphate [cytosol] + 3 H+ [extracellular]
- BiGG: ATP C10H12N5O13P3 [vacuole] + H2O H2O [vacuole] + 2 H+ [vacuole] = 3 H+ [cytosol] + ADP C10H12N5O10P2 [vacuole] + Phosphate [vacuole]
- ModelSEED: ADP [inside] + Phosphate [inside] + 3 H+ [outside] = H2O [inside] + ATP [inside] + 2 H+ [inside]
- VMH: 3 h [extracellular] + ADP [cytosol] + hydrogenphosphate [cytosol] => 2 h [cytosol] + Water [cytosol] + ATP [cytosol]
- VMH: 3 h [periplasm] + ADP [cytosol] + hydrogenphosphate [cytosol] => 2 h [cytosol] + Water [cytosol] + ATP [cytosol]

Names: ATP synthase Golgi Apparatus; ATP synthase mitochondrial; ATP synthase three protons for one ATP; ATP synthase vacuole; ATP synthase, vacuole; ATP synthase; ATP synthase (three protons for one ATP); ATP synthase subunit alpha; ATPS3r; ATPS3v; ATPsynthase-threeprotonsforoneATP; ATP synthase subunit alpha, mitochondrial; ATP1; ATP synthase, Golgi Apparatus; ATPS3g
EC numbers: 3.6.3.14 (Transferred entry: 7.1.2.2)
Source identifiers: BiGG ATPS3g, BiGG ATPS3m, BiGG ATPS3r, BiGG ATPS3v, ModelSEED rxn09528, ModelSEED rxn09529, ModelSEED rxn09530, ModelSEED rxn13766, VMH ATPS3, VMH ATPS3pp
MetaNetX MNXR96135
